IL1RAP
Organism: Homo sapiens
Protein name: Interleukin-1 receptor accessory protein

Receptors in cell-cell communication lists:
PTPRD (Receptor-type tyrosine-protein phosphatase delta): listed by ConnectomeDB2025, ICELLNET v2, OmniPath ligrecextra; Cell adhesion; inferred from the human pair; PMID 32822567, 22357843, 25908590
PTPRF (Receptor-type tyrosine-protein phosphatase F): listed by CellPhoneDB v5, ICELLNET v2, OmniPath ligrecextra; Signaling by Interleukin; adhesion-adhesion; Cell adhesion; PMID 35922511, 32822567
IL1R1 (Interleukin-1 receptor type 1): listed by Cellinker (via LIANA)
PTPRS (Receptor-type tyrosine-protein phosphatase S): listed by ICELLNET v2; Cell adhesion; PMID 32822567